DEx/H-box helicases activate type I IFN and inflammatory cytokines production

Organism: Homo sapiens
Source: Reactome R-HSA-3134963

DHX36 and DHX9 are aspartate-glutamate-any amino acid aspartate/histidine (DExD/H) box helicase (DHX) proteins that localize in the cytosol. The DHX RNA helicases family includes a large number of proteins that are implicated in RNA metabolism. Members of this family, RIG-1 and MDA5, have been shown to sense a non-self RNA leading to type I IFN production. RNA helicases DHX36 and DHX9 were found to trigger host responses to non-self DNA in MyD88-dependent manner. DHX36 sensed CpG class A, while DHX9 sensed CpG class B. Both DHX36 and DHX9 were critical for antiviral immune responses in viral DNA-stimulated human plasmacytoid dendritic cells (pDC) (Kim T et al. 2010).
PMID: 20696886

Parent pathway: Cytosolic sensors of pathogen-associated DNA

Steps, following the curated links (steps without a link are placed after those that make their inputs):

Step 1. DHX9 binds DNA
DHX9 + Unmethylated CpG DNA → DHX9:CpG
Compartment: cytosol
DHX9 binds CpG-B in human plasmacytoid dendritic cells (pDC). The DUF domain of DHX9 was shown to be essential for binding CpG-B [Kim T et al 2010].
Where:
  DHX9:CpG = complex of DHX9, Unmethylated CpG DNA
PMID: 20696886
Next: step 3

Step 2. DHX36 binds DNA
DHX36 + Unmethylated CpG DNA → DHX36:CpG
Compartment: cytosol
DHX36 senses CpG-A in cytosol of human plasmacytoid dendritic cells. DEAH domain of DHX36 was found to be essential for binding CpG-A [Kim T et al 2010].
Where:
  DHX36:CpG = complex of DHX36, Unmethylated CpG DNA
PMID: 20696886
Next: step 3

Step 3. DHX36 or DHX9 binds MyD88
DHX9/DHX36:CpG + 2 MyD88 → DHX9/DHX36:CpG:MyD88
Compartment: cytosol
Both DHX36 and DHX9 were found to interact with MyD88 when co-expressed in human embryonic kidney 293T cells. Moreover, the HA2 and DUF domains of DHX were critical for interaction with the TIR domain of MyD88 [Kim T et al 2010].
DHX9 or DHX36 knockdown by siRNA inhibited cytokine release in human GEN2.2 cell line (leukemic pDC cells) in response to CpG-ODN or to HSV but not to RNA viruses. Furthermore, knockdown of DHX36 diminished the nuclear localization of IRF7 in CpG-A-stimulated cells, while knockdown of DHX9 inhibited nuclear localization of NF-kappaB p50 in response to CpG-B. Thus, DHX36 and DHX9 are thought to trigger MyD88-dependent IRF7 and NF-kappaB activation respectively [Kim T et al 2010].
Where:
  DHX9/DHX36:CpG = any of DHX36:CpG, DHX9:CpG
  DHX9/DHX36:CpG:MyD88 = any of DHX36:CpG:MyD88, DHX9:CpG:MyD88
  DHX36:CpG:MyD88 = complex of DHX36:CpG, MyD88
  DHX9:CpG:MyD88 = complex of DHX9:CpG, MyD88
PMID: 20696886

Step 4. p-IRF7:p-IRF7 translocates to the nucleus
p-2S-IRF7:p-2S-IRF7 [cytosol] → 2xp-S477,S479-IRF7 [nucleoplasm]
Positive regulators: DHX36:CpG:MyD88 [cytosol]
p-IRF7 dimers are then transported into the nucleus and assemble with the coactivator CBP/p300 to activate transcription of type I interferons and other target genes.
DExH/D-box helicase 36 (DHX36)-mediated sensing of CpG-A trigger downstream signaling to activation of interferon regulatory transcription factor 7 (IRF7). Knockdown of DHX36 expression by RNA interference in the CpG-A-treated human plasmacytoid dendritic cell line Gen2.2 inhibited nuclear localization of IRF7 (Kim T et al. 2010).
Where:
  p-2S-IRF7:p-2S-IRF7 = complex of 2 p-S477,479-IRF7
  p-S477,479-IRF7: with O-phospho-L-serine at 477, O-phospho-L-serine at 479
  2xp-S477,S479-IRF7 = complex of 2 p-S477,S479-IRF7
  p-S477,S479-IRF7: with O-phospho-L-serine at 477, O-phospho-L-serine at 479
PMID: 20696886, 11073981, 20043992
Follows, from another pathway: Dimerization of p-IRF7 (in TRAF6 mediated IRF7 activation in TLR7/8 or 9 signaling)

Step 5. NFkB complex translocates from the cytosol to the nucleus
NFkB Complex [cytosol] → NFkB Complex [nucleoplasm]
Positive regulators: DHX9:CpG:MyD88 [cytosol]
NFkB is a family of transcription factors that play pivotal roles in immune, inflammatory, and antiapoptotic responses. There are five NF-kB/Rel family members, p65 (RelA), RelB, c-Rel, p50/p105 (NF-kappa-B1) and p52/p100 (NFkappa-B2), All members of the NFkB family contain a highly conserved DNA-binding and dimerization domain called Rel-homology region (RHR). The RHR is responsible for homo- or heterodimerization. Therefore, NF-kappa-B exists in unstimulated cells as homo or heterodimers; the most common heterodimer is p65/p50. NF-kappa-B is sequestered in the cytosol of unstimulated cells through the interactions with a class of inhibitor proteins called IkBs, which mask the nuclear localization signal of NF-kB and prevent its nuclear translocation. Various stimuli induce the activation of the IkB kinase (IKK) complex, which then phosphorylates IkBs. The phosphorylated IkBs are ubiquitinated and then degraded through the proteasome-mediated pathway. The degradation of IkBs releases NF-kappa-B and and it can be transported into nucleus where it induces the expression of target genes.
DExH/D-box helicase (DHX9)-mediated sensing of CpG-B trigger downstream signaling to NF-κappa B. Knockdown of DHX9 expression by RNA interference in the CpG-B-treated human plasmacytoid dendritic cell line Gen2.2 inhibited nuclear localization of p50 (NF-kappa-B1) subunit of NF-κappa B complex (Kim T et al. 2010).
DNA-dependent activator of IRFs/Z-DNA binding protein 1 (ZBP1 or DAI) recruits RIP1 and RIP3 through RIP homotypic interaction motifs to activate NF-kappaB (Rebsamen M et al. 2009).
Where:
  NFkB Complex = complex of NFkB, RELA
  NFkB = any of NFkB1 p50, NFkB2 p52
PMID: 20696886, 15145317, 19590578, 16056267
Follows, from another pathway: Active IKK Complex phosphorylates NF-kappa-B inhibitor (in TRAF6 mediated NF-kB activation)

Participating genes (7): DHX36, DHX9, IRF7, MYD88, NFKB1, NFKB2, RELA